# maltose/maltodextrin transport system substrate-binding protein
KEGG ortholog K10108
Symbol: malE

Pathways:
  ABC transporters (map02010)
  Bacterial chemotaxis (map02030)

Functional classification:
  KEGG Orthology (KO) > Brite Hierarchies > Protein families: signaling and cellular processes > Transporters
  Transporters > ABC transporters, prokaryotic type > Saccharide, polyol, and lipid transporters > Maltose/maltodextrin transporter

Genes in model organisms:
  Escherichia coli K-12 MG1655: malE

Cross-references:
  COG: COG2182
  TC: 3.A.1.1.1 3.A.1.1.22

References:
  Schneider E. ABC transporters catalyzing carbohydrate uptake. Res Microbiol 152:303-10 (2001) doi:10.1016/S0923-2508(01)01201-3
  Bedouelle H and Hofnung M. A DNA sequence containing the control regions of the malEFG and malK-lamB operons in Escherichia coli K12. Mol Gen Genet 185:82-7 (1982) PMID:6283312
  Schneider E et al. Completion of the nucleotide sequence of the 'maltose B' region in Salmonella typhimurium: the high conservation of the malM gene suggests a selected physiological role for its product. Biochim Biophys Acta 1129:223-7 (1992) PMID:1730061
  Gilson E et al. malM, a new gene of the maltose regulon in Escherichia coli K12. I. malM is the last gene of the malK-lamB operon and encodes a periplasmic protein. J Mol Biol 191:303-11 (1986) PMID:2434655
  Szmelcman S et al. Maltose transport in Escherichia coli K12. A comparison of transport kinetics in wild-type and lambda-resistant mutants as measured by fluorescence quenching. Eur J Biochem 65:13-9 (1976) PMID:776623
